Category: CD39
Organism: Homo sapiens
Source: CellChatDB, pathway

Members (6):
- ADORA1, ADORA2A, ADORA2B, ADORA3, ENTPD1, TMIGD3